Curated chemical-gene interactions, Comparative Toxicogenomics Database (part 1 of 37)
Organism: Homo sapiens

The compound results in increased expression of mRNA:
- AAGAB, AAK1, AAMDC, ABCA13, ABCA3, ABCB10, ABCB4, ABCB6, ABCC10, ABCC4, ABCC5, ABCD3, ABCG2, ABHD11, ABHD12, ABHD2, ABHD5, ABLIM3, ABR, ABTB3, ACAA1, ACAD8, ACADM, ACADSB, ACADVL, ACAT1, ACKR3, ACOT7, ACOX1, ACP5, ACP6, ACSF2, ACSL1, ACSL4, ACSS1, ACSS3, ACTA1, ACTA2, ACTB, ACTC1, ACTN1, ACTR10, ACVR1, ADAM1A, ADAM15, ADAM19, ADAM22, ADAM28, ADAM9, ADAMTS1, ADAMTS12, ADAMTS15, ADAMTS17, ADAMTS18, ADAMTS19, ADAMTS3, ADAMTS6, ADAP2, ADCK2, ADCY2, ADCY7, ADCY8, ADCY9, ADCYAP1R1, ADGRA2, ADGRB3, ADGRE2, ADGRG1, ADGRG6, ADGRL4, ADGRV1, ADISSP, ADK, ADPGK, ADRB1, ADRB2, ADRM1, ADSL, ADTRP, AFAP1, AFAP1L2, AFF3, AGA, AGAP1, AGBL5, AGFG1, AGPAT3, AGPS, AGTRAP, AHCYL2, AHNAK2, AHR, AIFM1, AIG1, AJAP1, AJUBA, AK1, AK2, AK4, AK7, AK9, AKAP1, AKAP5, AKR1B1, AKR1C1, AKR1C2, AKR1C3, ALCAM, ALDH1A1, ALDH1B1, ALDH1L2, ALDH9A1, ALG10, ALKAL2, ALKBH6, ALKBH8, ALOX5, ALPK2, ALPK3, ALPL, ALS2, ALX1, AMD1, AMDHD1, AMER2, AMIGO2, AMOT, AMPH, ANAPC5, ANAPC7, ANGPT1, ANGPTL4, ANK2, ANK3, ANKH, ANKRD1, ANKRD11, ANKRD13A, ANKRD13C, ANKRD18A, ANKRD33B, ANKRD44, ANKRD54, ANO3, ANO4, ANOS1, ANTKMT, ANXA1, ANXA11, ANXA2P2 (PMID 23179753)
- ANXA3, ANXA4, ANXA5, ANXA6, ANXA7, ANXA9, AOPEP, AP1M2, AP1S3, AP2M1, AP2S1, AP3B1, AP3D1, AP3S2, AP4E1, AP5M1, AP5Z1, APBB1IP, APBB2, APCDD1, APEH, APH1B, API5, APLP1, APMAP, APOE, APOLD1, APP, AR, ARAF, ARF1, ARF3, ARG2, ARHGAP18, ARHGAP24, ARHGAP28, ARHGAP45, ARHGAP6, ARHGDIA, ARHGDIB, ARHGEF18, ARHGEF26, ARHGEF3, ARHGEF6, ARID3A, ARID5B, ARIH2, ARK2N, ARL10, ARL13B, ARL15, ARL16, ARL17A, ARL4C, ARL8B, ARLN, ARMH3, ARPC1B, ARPC2, ARPC4, ARPC5L, ARRB1, ARRDC4, ARSI, ASAH1, ASB4, ASB5, ASB7, ASB8, ASB9, ASCC2, ASCL1, ASF1A, ASL, ASPH, ASPHD1, ASPHD2, ASRGL1, ASXL1, ASXL2, ATAD3A, ATF3, ATF7, ATG10, ATG101, ATG3, ATG4A, ATL1, ATMIN, ATOH8, ATOX1, ATP10D, ATP11B, ATP13A1, ATP13A2, ATP1A1, ATP23, ATP2A2, ATP2A3, ATP2B1, ATP2C2, ATP5F1E, ATP5IF1, ATP5MC1, ATP5MC3, ATP5PB, ATP5PD, ATP5PF, MT-ATP6, ATP6AP1L, ATP6AP2, ATP6V0B, ATP6V0C, ATP6V0D1, ATP6V0D2, ATP6V0E2, ATP6V1A, ATP6V1B2, ATP6V1C1, ATP6V1D, ATP6V1H, ATP8B1, ATP8B2, ATPAF1, ATPAF2, ATPSCKMT, ATR, ATRNL1, ATXN10, AUP1, AURKAIP1, AXIN2, B2M, B3GALT5-AS1, B3GNT2, B3GNT7, B4GALT1, B4GAT1, B9D1, BABAM2, BACE1, BACE2, BAG2, BAHD1, BAMBI, BAZ1A, BBS7, BCAN, BCAP31, BCAS4 (PMID 23179753)
- BCCIP, BCKDHB, BCKDK, BCL11B, BCLAF3, BCR, BDH2, BDNF, BEND4, BEX1, BEX2, BGN, BHLHE40, BHMT, BICC1, BICD2, BIK, BIVM, BLOC1S3, BLVRA, BMAL1, BMAL2, BMI1, BMP2K, BMP4, BMP5, BMP6, BMP7, BMPER, BMPR1B, BMPR2, BNC1, BNIP2, BNIP3, BNIPL, BOK, BOLA3, BOP1, BORCS8, BPNT1, BPNT2, BRD3OS, BRD4, BRI3, BRI3BP, BRINP1, BRINP3, BRMS1, BRMS1L, BSCL2, BST2, BTBD1, BTN2A2, BTN3A1, BTN3A2, BUD23, BZW1, BZW2, C11orf24, C11orf52, C11orf87, C11orf96, C12orf56, C15orf40, C19orf25, C19orf33, C19orf53, C19orf81, C1GALT1, C1orf105, C1orf174, C1orf198, C1orf226, C1orf53, C1QBP, C1QL1, TSLIG2, C3orf52, C4orf33, C6orf120, C6orf52, C6orf89, C7orf57, C9orf40, C9orf85, CA12, CA13, CA2, CA3, CA4, CA8, CACHD1, CACNA1A, CACNA1B, CACNA1E, CACNA2D1, CADM1, CADM2, CADM3, CADM4, CALCOCO2, CALHM5, CALR, CAMKMT, CANT1, CANX, CAP1, CAPNS1, CAPZB, CARD19, CARMIL1, CARS2, CASK, CASP7, CASQ2, CASZ1, CAV1, CAV2, CBLN1, CBR1, CBR4, CBS, CBX4, CBX6, CBY1, CCBE1, CCDC124, CCDC137, CCDC148, CCDC15, CCDC167, CCDC18, CCDC184, CCDC3, CCDC32, CCDC47, CCDC50, CCDC51, CCDC68, CCDC69, CCDC8, CCDC80, CCDC82, CCDC85C, CCDC86, CCDC88C, CCDC92, CCKBR, CCL2, CCM2L (PMID 23179753)
- CCN1, CCN2, CCN3, CCNE1, CCNY, CCPG1, CCR1, CCT5, CD2BP2, CD320, CD36, CD40, CD44, CD58, CD59, CD74, CDA, CDC25B, CDC37, CDC42EP2, CDC42SE1, CDC6, CDCA7, CDCA7L, CDCP1, CDH1, CDH10, CDH18, CDH6, CDH7, CDH8, CDIN1, CDIPT, CDK2AP2, CDK5, CDK5R2, CDK9, CDKN2C, CDKN3, CDO1, CDR2, CDS1, CDS2, CEBPB, CEBPD, CELF2, CELSR1, CELSR3, CEMIP2, CENATAC, CENPBD1P, CENPW, CEP15, CEP19, CEP44, CEP85L, CFAP20DC, CFAP298, CFAP300, CFAP44, CFAP46, CFAP95, CFI, CFTR, CGA, CGN, CHAC2, CHCHD10, CHCHD3, CHCHD4, CHCHD7, CHGB, CHI3L1, CHIC2, CHKA, CHL1, CHL1-AS2, CHLSN, CHM, CHMP2A, CHMP3, CHMP4A, CHMP4B, CHN2, CHPF2, CHRDL1, CHRNA5, CHRNA9, CHST11, CHST2, CHST8, CHST9, CHSY1, CHSY3, CHUK, CHURC1, CIAO2B, CIB2, CILP2, CISD1, CITED1, CKLF, CLCC1, CLCN4, CLCN5, CLDN1, CLDN10, CLDN11, CLDN23, CLDN4, CLDN6, CLDN7, CLEC11A, CLEC16A, CLEC18A, CLIC4, CLIC6, CLIP3, CLN3, CLN5, CLPTM1L, CLSTN1, CLSTN2, CLTA, CLTB, CLU, CLUH, CLUL1, CMC2, CMTM6, CMTM8, CNDP2, CNFN, CNGA3, CNNM2, BLOC1S4, CNOT11, CNPY3, CNPY4, CNRIP1, CNTN1, CNTN3, CNTNAP3, COBL, COCH, COG7, COL11A1, COL11A2, COL12A1, COL14A1 (PMID 23179753)
- COL18A1, COL1A1, COL1A2, COL21A1, COL22A1, COL23A1, COL25A1, COL4A6, COL5A1, COL5A2, COL5A3, COL6A3, COL6A6, COL7A1, COL9A2, COLEC12, COMMD1, COMMD3, COMMD5, COMMD8, COMMD9, COMP, COMTD1, COPS6, COPS7A, COPS8, COPS9, COQ3, CORO1A, COTL1, MT-CO1, COX15, COX16, MT-CO2, COX20, COX4I1, COX5A, COX6A1, COX6C, COX7B, COX8A, COXFA4L3, CPD, CPE, CPEB1, CPEB3, CPLX1, CPM, CPNE4, CPNE8, CPOX, CPS1, CR1L, CRABP1, CRABP2, CREB3, CREB3L2, CRELD2, CREM, CRIM1, CRIP1, CRIP2, CRISPLD1, CRK, CRLF1, CRLS1, CRMP1, CROT, CRTAC1, CRYBB2P1, CRYBG2, CRYL1, CS, CSF2RA, CSGALNACT1, CSK, CSNK1E, CSNK2B, CSRP1, CSTB, CSTF2, CSTF3, CSTPP1, CTBS, CTDSPL, CTNNA2, CTNS, CTSA, CTSB, CTSC, CTSD, CTSH, CTSL, CTSLP8, CTTN, CUL2, CUX2, CUZD1, CX3CL1, CXADR, CXCL14, CXCL16, CXCL5, CXCL6, CXXC1, CXXC5, CYB561, CYB5A, CYB5B, CYB5D1, CYB5D2, CYB5R1, CYB5R4, CYB5R5, CYBA, CYBRD1, CYCS, CYP1B1, CYP39A1, CYP46A1, CYP4X1, CYREN, CYTL1, DACH2, DACT1, DAG1, DANCR, DAP, DAPK3, DAPL1, DARS2, DAXX, DCAF10, DCAF4, DCBLD1, DCLK1, DCLRE1B, DCTN3, DCTN5, DCTPP1, DCUN1D5, DCX, DCXR, DDA1, DDAH1, DDHD1, DDX19A, DDX21, DDX31, DDX39A (PMID 23179753)
- DDX46, DDX49, DDX54, DECR1, DEGS1, DENND2C, DENND4A, DENND5B, DENR, DEPDC7, DEPTOR, DESI1, DFFA, DGAT2, DGCR2, DGKB, DGKQ, DGKZ, DGLUCY, DHCR24, DHRS1, DHRS2, DHRS7, DHTKD1, DHX16, DIAPH1, DIAPH2, DIPK1A, DIRAS3, DISP1, DLC1, DLD, DLEU1, DLEU2, DLX3, DLX4, DLX5, DLX6, DLX6-AS1, DMRT1, DNAAF3, DNAAF4, DNAAF5, DNAH7, DNAH9, DNAI3, DNAI4, DNAJB11, DNAJB6, DNAJC10, DNAJC12, DNAJC15, DNAJC19, DNAJC3, DNAJC30, DNAJC5, DNAJC6, DNAJC8, DNAJC9, DNASE2, DNER, DNM1, DNM3, DOCK5, DOCK9, DOK3, DOK5, DOLK, DPAGT1, DPCD, DPF3, DPH2, DPH3, DPM1, DPP10, DPP8, DPY19L2, DPYD, DPYSL3, DPYSL4, DPYSL5, DR1, DRAM1, DRAXIN, DRC11, DRC9, DSC2, DSC3, DSCR8, DSEL, DSTN, DSTYK, DTD2, DUSP1, DUSP18, DUSP23, DUSP5, DUSP5P1, DUT, DYNC1I1, DYNC2I2, DYNLL1, DYNLL2, DYNLRB1, E2F8, EAF2, EARS2, EBAG9, EBF1, EBNA1BP2, ECE1, ECE2, ECHDC2, ECHDC3, ECHS1, EDA, EDEM1, EDEM3, EDN1, EDNRA, EEF1A2, EEF2K, EEF2KMT, EEIG2, EFCAB14, EFEMP1, EFHC1, EFHD2, EFNA1, EFNA3, EFNB3, EFR3B, EGF, EGFLAM, EGFR, EGLN3, EGR1, EGR2, EGR3, EHD2, EHD3, EIF1AD, EIF2AK1, EIF2B1, EIF2S1, EIF3B, EIF3I, EIF3J, EIF4EBP1, EIF4EBP2 (PMID 23179753)
- EIF4G1, EIF5A, EIF5A2, EIF5B, EIF6, ELAC1, ELAVL2, ELAVL3, ELAVL4, ELF1, ELF3, ELF4, ELF5, ELFN1, ELK3, ELMO1, ELMOD1, ELOA, ELOC, ELOF1, ELOVL1, ELOVL2, ELOVL3, ELOVL4, ELOVL7, EMC10, EMC3, EMC6, EMC7, EMC8, EMILIN2, EML1, EML4, EML6, EMP1, EMP2, ENDOD1, ENHO, ENKD1, ENO1, ENOPH1, ENOSF1, ENOX1, ENPEP, ENPP4, ENPP5, EOGT, EPAS1, EPB41L1, EPB41L3, EPB41L4A, EPB41L4B, EPCAM, EPDR1, EPHA1, EPHA3, EPHA6, EPHA7, EPHB1, EPHB2, EPHX3, EPHX4, EPN2, EPN3, EPOP, EPSTI1, ERBB4, ERGIC1, ERICH1, ERICH5, ERO1A, ERO1B, ERP27, ERP44, ERVH48-1, ERVMER34-1, ERVMER61-1, ERVW-1, ESRP1, ESRP2, ESRRG, ESYT2, ESYT3, ETF1, ETFBKMT, ETFDH, ETHE1, ETNK1, ETNPPL, EXO5, EXOC3-AS1, EXOC6B, EXOG, EXOSC4, EXPH5, EXT1, EXT2, EYA1, EYA2, EYA4, F11R, F13A1, F2RL2, F3, F5, FABP3, FABP4, FABP5, FABP7, FAF1, FAHD1, FAM110B, FAM110C, FAM111A, FAM111B, FAM117A, SIRAL2, SIRAL1, FAM120A, FAM120B, FAM124A, FAM13B, FAM13C, FAM149A, FAM162A, FAM162B, FAM167A, FAM168B, FAM199X, FAM204A, MIMS2, FAM219A, FAM222A, FAM234B, FAM3C, FAM43A, FAM50B, FAM78A, SACK1F, SACK1H, FAM86B1, FAM89A, FAM91A1, TSLIG3A, FARS2, FARSA, FARSB, FAS, FASTKD5, FAT1 (PMID 23179753)
- FAT4, FBLN2, FBLN5, FBN2, FBXL15, FBXL16, FBXL18, FBXL2, FBXL21P, FBXL7, FBXO31, FBXO41, FBXO45, FCSK, FDX1, FECH, FEN1, FER, FERMT1, FERMT2, FERRY3, FGD5, FGF12, FH, FHL1, FHL2, FHOD1, FHOD3, FIBP, FIG4, FITM2, FJX1, FKBP14, FKBP1A, FKBP5, FKBP7, FLAD1, FLNA, FLNB, FLNC, FLRT3, FLT1, FLVCR2, FMN1, FMO1, FN1, FNDC1, FNIP2, FOLR1, FOXC1, FOXC2, FOXD1, FOXD3, FOXE3, FOXL2, FOXO6, FOXP2, FOXQ1, FPGT, FRAS1, FRAT1, FREM1, FRMD3, FRMD5, FRMD6-AS1, FRMD8, FRS2, FSCN1, FSIP1, FST, FSTL1, FSTL5, FTH1, FTL, FTO, FTSJ1, FUCA1, FUT4, FXN, FXYD6, FYCO1, FYN, FZD1, FZD10, FZD4, FZD6, FZR1, G3BP2, GABBR2, GABRA2, GABRA5, GABRB1, GABRB2, GABRB3, GABRG2, GAD1, GADD45B, GADD45G, GAL, GALNS, GALNT10, GALNT13, GALNT18, GALNT2, GALNT3, GAMT, GAN, GARIN1B, GARS1, GART, GAS2L1, GAS6, GAS7, GASK1B, GATA2, GATA3, GATAD2A, GBA1LP, GBX2, GCA, GCDH, GCH1, GCLM, GDAP1, GDE1, GDF10, GDF15, GEMIN6, GEMIN7, GET3, GFM1, GFPT1, GFRA1, GFRA2, GFUS, GGCX, GGH, GINM1, GIPC1, GJA3, GJB2, GJD3, GK, GLA, GLB1, GLDC, GLIPR1, GLIPR2, GLIS3, GLRB (PMID 23179753)
- GLRX, GLRX2, GLRX3, GLRX5, GLS, GLYR1, GMDS, GMPPA, GMPPB, GNA11, GNA12, GNAI1, GNAL, GNAO1, GNB2, GNB5, GNG11, GNG3, GNG4, GNG8, GNL1, GNPNAT1, GNPTAB, GNS, GOLIM4, GOLM1, GOLM2, GON7, GOPC, GORASP2, GOT1, GOT2, GPAA1, GPATCH4, GPC3, GPC5, GPCPD1, GPD1L, GPHN, GPM6B, GPN2, GPNMB, GPR137B, GPR153, GPR155, GPR157, GPR158, GPR160, GPR176, GPR85, GPRC5A, GPSM2, GRAMD1C, GRAMD2B, GRB14, GRB2, GREB1, GREM1, GRHL2, GRHL3, GRIA1, GRIA2, GRIA3, GRIA4, GRIK2, GRIK3, GRIN2A, GRK5, GRM3, GRPEL1, GRTP1, GSPT1, GSR, GSTM3, GSTP1, GTF2A2, GTF2F1, GTF2H1, GTF3A, GTF3C4, GTPBP3, GTPBP8, GTSF1, GUCA1A, GUCY1A1, GXYLT2, GYG1, GYPC, H1-0, H2AJ, H2AZ2, H3C10, HABP4, HACD1, HACD2, HACD4, HACE1, HADH, HAPLN1, HAPLN4, HARS1, HAS2, HAS3, HAT1, HAUS7, HBEGF, HCCS, HCFC2, HCK, HDAC1, HDAC8, HDAC9, HDDC2, HDHD3, HEATR3, HEATR5A, HECTD4, HEG1, HELLS, HEPH, HERC5, HERC6, HERPUD1, HES1, HES6, HEXIM1, HEY2, HEYL, HGF, HHIP, HHIPL2, HIBADH, HIBCH, HIGD1A, HINT2, HINT3, HIVEP3, HK1, HK2, HLA-DMA, HLA-DPA1, HLA-DPB2, HLA-DQB1, HM13, HMG20B, HMGA2, HMGCS2, HMGN3, HMGN5, HMOX1 (PMID 23179753)
- HMOX2, HNMT, HNRNPM, HOMER2, HOOK1, HOPX, HOXA1, HOXA3, HOXA7, HOXB7, HOXC13, HPCAL1, HPCAL4, HPDL, HPGD, HPRT1, HRAS, HS1BP3, HS2ST1, HS3ST1, HS6ST2, HS6ST3, HSCB, HSD11B1L, HSD11B2, HSD17B10, HSD17B11, HSDL2, HSPA12A, HSPA14, HSPA1A, HSPA2, HSPA4, HSPA4L, HSPA5, HSPA8, HSPA9, HSPB8, HSPD1, HSPH1, HTATIP2, HTR7P1, HTRA2, HUNK, HYOU1, ICAM1, ICAM3, ICMT, ID1, ID2, ID4, IDH3A, IDS, IER5, IFIT5, IFNAR1, IFRD2, IFT20, IFT25, IFT57, IFT70A, IFT70B, IFT88, IGF1R, IGFBP7, IGFBPL1, IGFL2, IGSF11, IGSF3, IGSF5, IGSF9, IL11, IL13RA2, IL17RA, IL18, IL1R1, IL1RAP, IL24, IL2RB, IL6, ILDR2, ILKAP, IMP3, IMP4, IMPACT, IMPDH1, INA, INAFM1, ING3, INPP4B, INPP5A, INPP5D, INPP5F, INSC, INTS10, INTS11, IPO4, IQCE, IQGAP1, IQGAP2, IRAK2, IRF2BP2, IRF6, IRGQ, IRS1, IRX2, IRX3, IRX5, ISG15, ISG20L2, ISL1, ISOC1, ISOC2, ITFG1, ITGA1, ITGA11, ITGA6, ITGA7, ITGA8, ITGA9, ITGAV, ITGB1, ITIH5, ITM2A, ITM2B, ITPK1, ITPKA, ITPR1, ITPR2, ITPRID2, ITPRIP, ITSN1, IVD, JAG1, JAK1, JCAD, JDP2, JKAMP, JMJD6, JPH1, JPH4, JPT1, JUN, JUNB, JUP, KANK3, KANK4, KATNB1, KAZN, KBTBD8 (PMID 23179753)
- KCNA1, KCNB1, KCNC1, KCNC4, KCND3, KCNE1, KCNG1, KCNG3, KCNH2, KCNJ10, KCNJ4, KCNJ8, KCNK1, KCNK10, KCNK3, KCNK6, KCNN2, KCNV1, KCTD1, KCTD10, KCTD12, KCTD14, KCTD18, KCTD20, KCTD21, KDELR3, KDM4C, KDSR, KHK, KHSRP, KIAA0319L, KIAA0408, KIAA1217, KIAA1671, KICS2, KIF16B, KIF1A, KIF1B, KIF3B, KIF3C, KIF6, KIF9, KIFAP3, KIRREL3, KISS1R, KLF10, KLF4, KLF5, KLF8, KLHDC8A, KLHL14, KLHL18, KLHL2, KLHL36, KLHL4, KLKB1, KLRG2, KMT5A, KPNA6, KREMEN1, KREMEN2, KRT10-AS1, KRT17, KRT18, KRT19, KRT222, KRT23, KRT7, KRT8, KRT80, KRTCAP2, KSR1, L1CAM, L1TD1, L3MBTL4, LACC1, LAMA2, LAMA3, LAMB3, LAMC2, LAMP1, LAMP2, LAMP5, LAMTOR1, LAMTOR2, LAMTOR3, LANCL3, LAP3, LAPTM4B, LARGE1, LARP4, LARP4B, LARP6, LAYN, LCMT2, LCP1, LCP2, LDB2, LDHA, LDLRAD4, LEF1, LEPROT, LETM1, LGMN, LIFR, LIMA1, LINC00173, LINC00305, LINC00327, LINC00472, LINC00537, LINC00540, LINC00545, LINC00597, LINC00632, LINC01549, LINC01963, LINGO2, LITAF, LIX1L, LLPH, LMAN2, LMBRD2, LMCD1, LMF1, LMOD2, LMTK2, LNPEP, LNX1, LONP1, LONP2, LONRF3, LOXL1, LOXL2, LOXL3, LOXL4, LPAR3, LPCAT2, LPCAT3, LPGAT1, LPP-AS2, LRAT, LRATD2, LRBA, LRCH1, LRFN1, LRMDA, LRP11, LRP2, LRP4 (PMID 23179753)
- LRPAP1, LRPPRC, LRRC1, LRRC15, LRRC17, LRRC32, LRRC57, LRRC59, LRRC7, LRRC75A, LRRC8C, LRRCC1, LRRFIP1, LRRFIP2, LRRN1, LRRN3, LRRN4, LRRTM4, LSG1, LSM10, LSM5, LSR, LTK, LY6H, LYN, LYPD1, LYPD3, LYPD6, LYPD6B, LYRM7, LYSMD2, LYSMD4, LYST, M6PR, MACC1, MACIR, MACROD2, MAD2L2, MAEA, MAF, MAFB, MAGED1, MAGI2, MAGI2-AS3, MAGT1, MAK, MAL2, MALSU1, MALT1, MAMDC2, MAMLD1, MAN1A1, MAN1A2, MAN1C1, MAN2B2, MANBA, MANEAL, MANF, MANSC1, MAOA, MAP1A, MAP1B, MAP1LC3C, MAP2K3, MAP3K13, MAP3K4, MAP3K5, MAP3K8, MAP3K9, MAP4K2, MAP6D1, MAP7, MAP7D2, MAP9, MAPK11, MAPK13, MAPK9, MAPKAP1, MAPRE2, MARCHF2, MARCHF3, MARCHF4, MARK1, MARS1, MARS2, MARVELD3, MAST4, MAT2A, MATCAP2, MATR3, MBNL1, MBNL3, MBOAT1, MBOAT7, MCAM, MCAT, MCC, MCCC2, MCFD2, MCL1, MCOLN1, MCOLN2, MCOLN3, MCTP1, MCUB, MDFIC, MDH1B, MDH2, SAXO6, MDM2, MDN1, ME1, ME2, MEAK7, MED13L, MED20, MED8, MEGF11, MEGF8, MEGF9, MEIOC, MEIS1, MEIS2, MEOX1, MESD, MET, METAP2, METRNL, NTMT1, METTL13, METTL8, MFAP2, MFAP3, MFAP3L, MFHAS1, MFSD11, MFSD12, MFSD6, MGARP, MGAT2, MGAT4B, MGAT5, MGAT5B, MGST2, MGST3, MICA, MICAL2, MICAL3, MICALL1, MICOS10 (PMID 23179753)
- MICOS10P1, MICOS13, MICU2, MID1IP1, MIDEAS, MIEN1, MIF4GD, MINDY3, MIOS, MIPEP, MIR1915HG, MIR22HG, MIR30C2, MKKS, MKNK1, MLEC, MLF2, MLXIP, MME, MMP2, MMP9, MMRN1, MN1, MNS1, MNX1, MOB3A, MOB3B, MOCOS, MOCS1, MOCS2, MON1B, MORN2, MORN5, MOSMO, MOSPD1, MOXD1, MPC1, MPC2, MPP7, MPPED2, MPRIP, MPV17, MPV17L2, MPZL1, MRGPRF, MRO, MROH1, MRPL1, MRPL13, MRPL15, MRPL2, MRPL23, MRPL24, MRPL30, MRPL34, MRPL36, MRPL37, MRPL40, MRPL41, MRPL43, MRPL52, MRPS11, MRPS12, MRPS16, MRPS23, MRPS25, MRPS34, MRS2, MRTO4, MSRB1, MSRB3, MSTO1, MSX1, MT1E, MT1G, MT1H, MT1HL1, MT1M, MT1X, MTAP, MTARC1, MTCH2, MTCL1, MTCL3, MTDH, MTFR2, MTG1, MTHFD1, MTHFD2L, MTHFR, MTMR6, MTRES1, MTUS2, MUC15, MUC3B, MUC4, MVB12A, MX2, MXD1, MXRA5, MXRA7, MXRA8, MYBPC1, MYC, MYCBP, MYCBP2, MYCN, MYCT1, MYDGF, MYH14, MYH9, MYL12A, MYL12B, MYL5, MYL9, MYLIP, MYLK, MYO1E, MYO5A, MYO5B, MYO5C, MYO7A, MYOCD, MYOF, N4BP2L1, NAA10, NAA15, NAA38, NAA40, NAA50, NAALAD2, NACAD, NACC2, NAGK, NAGPA, NALF1, NALF2, NANOS1, NANP, NANS, NAP1L5, NAPA, NAPG, NAT14, NAV2, NAXE, NBL1, NCALD, NCAN, NCBP1 (PMID 23179753)
- NCEH1, NCLN, NCOA5, NCOA7, NCR3LG1, MT-ND2, NDC1, NDFIP2, NDNF, NDRG3, NDRG4, NDST4, NDUFA11, NDUFA3, NDUFAF3, NDUFAF4, NDUFAF6, NDUFAF8, NDUFB3, NDUFB9, NDUFS1, NDUFS2, NDUFS8, NDUFV1, NDUFV3, NEBL, NECTIN2, NECTIN3, NEDD4, NEDD9, NEFH, NEFL, NEFM, NENF, NES, NET1, NETO1, NEU1, NEURL1B, NFASC, NFATC2, NFATC2IP, NFE2L3, NFIA, NFIB, NFIC, NFIL3, NFS1, NGEF, NGFR, NHERF1, NIBAN2, NICN1, NICOL1, NIFK, NIM1K, NINJ2, NIP7, NIPA2, NIPAL3, NKD1, NKIRAS2, NKX3-1, NKX3-2, NLRP2, NME1, NME5, NME7, NME8, NMI, NMNAT2, NMNAT3, NMU, NNMT, NOC2L, NOCT, NOG, NOL12, NOL6, NOL7, NOL9, NOLC1, NOP10, NOP14, NOP16, NOP2, NOX4, NPFFR2, NPL, NPNT, NPPB, NPR3, NPTX1, NPTXR, NPY, NPY1R, NPY2R, NQO1, NQO2, NR2C2AP, NR2F1, NR3C1, NR4A2, NR4A3, NRCAM, NRG3, NRIP1, NRK, NRP2, NRTN, NRXN1, NRXN3, NSD1, NSFL1C, NSG1, NSL1, NSMF, NSUN2, NT5C2, NT5DC2, NTM, NTNG2, NTPCR, NTRK1, NTRK2, NUBPL, NUCB2, NUDC, NUDT11, NUDT19, NUDT22, NUDT6, NUP160, NUP210, NUP98, NUS1, NUTF2, NWD2, NXPE3, NXPH2, OAT, OAZ1, OCA2, OCRL, ODAD3, ODC1, OGFRL1, OLFM1, OLFML1, OLFML2A (PMID 23179753)
- OLFML3, OLIG3, ONECUT2, OPCML, OPRK1, OPTN, OR7D2, ORAI2, ORC4, ORC5, ORMDL2, OS9, OSBP, OSBPL2, OSCP1, OSGEP, OSTM1, OTUD6B, OTULINL, OVOL1, OXR1, OXTR, P2RX5, P2RY2, P3H2, P4HA2, PABIR1, PABPC1L, PABPC4L, PABPC5, PADI2, PAFAH1B3, PAK3, PAK6, PALM3, PAM, PAPPA, PARM1, PATJ, PAWR, PAX1, PAX7, PBK, PBX1, PBX3, PBXIP1, PCDH19, PCDH7, PCDH8, PCDH9, PCDHB10, PCDHB13, PCDHB16, PCGF5, PCIF1, PCLAF, PCLO, PCMT1, PCOLCE, PCP4, PCP4L1, PCSK1, PCSK5, PCSK7, PCTP, PCYT1A, PCYT1B, PDE11A, PDE12, PDE3A, PDE4D, PDE4DIP, PDE6D, PDE8A, PDGFD, PDGFRA, PDGFRL, PDHA1, PDIA3, PDIA4, PDIA6, PDK1, PDLIM1, PDLIM3, PDLIM4, PDLIM5, PDPK1, PDPN, PDSS1, PDSS2, PDYN, PDZD2, PEA15, PEAK1, PEAR1, PEDS1, PENK, PEPD, PERP, PEX13, PEX26, PEX3, PFAS, PFKFB3, PFKP, PFN2, PGAP6, PGBD5, PGCKA1, PGF, PGM1, PGM2, PGM2L1, PGM5, PGP, PGRMC2, PHB1, PHF19, PHLDA1, PHLDA2, PHLDB2, PI4K2A, PI4KA, PIAS2, PICALM, PIERCE1, PIEZO2, PIGH, PIGK, PIGM, PIGN, PIGS, PIGW, PIK3CB, PIK3R2, PIK3R3, PIN1, PINK1, PINX1, PIP4K2A, PIP4K2C, PIPOX, PIR, PITPNA, PITPNM1, PITX2, PKD2, PKDCC, PKIB, PKM (PMID 23179753)
- PKNOX2, PKP2, PLA2G12A, PLA2G15, PLA2G2A, PLA2G4A, PLA2G7, PLAAT1, PLAC1, PLCB1, PLCB4, PLCD3, PLCE1, PLCG2, PLCL1, PLCXD2, PLD1, PLD5, PLEKHA2, PLEKHB1, PLEKHF2, PLEKHG1, PLEKHG4B, PLEKHH1, PLK2, PLOD2, PLP2, PLPP2, PLS3, PLSCR1, PLSCR4, PLTP, PLXDC1, PLXNA1, PLXNA2, PLXNB2, PLXND1, PMEPA1, PMM1, PMM2, PMVK, PNKD, PNMA2, PNO1, PNPLA4, PNPO, POF1B, POGLUT2, POLD3, POLQ, POLR1B, POLR2F, POLR2J, POLR2L, POLR3B, POLR3G, POLR3H, POLR3K, POMGNT2, POMP, PON1, PON2, POP7, POPDC1, POPDC3, POSTN, POU4F2, PPA1, PPARGC1A, PPARGC1B, PPDPF, PPHLN1, PPIB, PPID, PPIF, PPL, PPM1D, PPM1E, PPM1G, PPM1H, PPM1L, PPM1N, PPME1, PPP1R13L, PPP1R14A, PPP1R14C, PPP1R1A, PPP1R1C, PPP1R2, PPP1R3B, PPP1R7, PPP2R1B, PPP2R2B, PPP2R2C, PPP3CA, PPP3CB, PPP3CC, PPP4R4, PPP6R1, PRADC1, PRAG1, PRCC, PRDM1, PRDM13, PRDM2, PRDX1, PRDX6, PRELID1, PREP, PREX1, PRICKLE2, PRIM2, PRKACA, PRKAR2A, PRKCB, PRKCH, PRKCQ, PRKG1, PRKX, PRKXP1, PRMT5, PRMT6, PROC, PROCR, PROS1, PRPF18, PRPF19, PRPS1, PRR13, PRR15, PRR5, PRRG1, PRRT1, PRRT3, PRSS12, PRSS16, PRSS8, PSAP, PSAT1, PSEN2, PSMA2, PSMA5, PSMB1, PSMB10, PSMB2, PSMB7, PSMC2, PSMC4, PSMC5, PSMD1 (PMID 23179753)
- PSMD11, PSMD12, PSMD13, PSMD14, PSMD2, PSMD3, PSMD6, PSMD9, PSME1, PSME3, PSMF1, PSMG1, PSMG4, PSTPIP2, PTCD2, PTDSS1, PTGER3, PTGER4, PTGFRN, PTN, PTPN1, PTPRE, PTPRG, PTPRO, PTPRS, PTRH1, PURA, PUS1, PUS7, PVR, PWRN1, PWWP2B, PWWP3B, PXDC1, PXK, PXN, QDPR, QKI, R3HCC1, RAB11FIP1, RAB11FIP4, RAB17, RAB1A, RAB21, RAB22A, RAB25, RAB26, RAB27A, RAB27B, RAB2A, RAB31, RAB35, RAB36, RAB38, RAB39B, RAB3C, RAB3D, RAB5C, RAB5IF, RAB7A, RAB8A, RABAC1, RABEP1, RABGGTB, RAC2, RAD23B, RAD50, RAD51B, RAD51C, RAD51D, RADX, RAG1, RALA, RAPGEF1, RAPGEF5, RARB, RASEF, RASGEF1A, RASGRF2, RASGRP1, RASL11B, RASL12, RASSF3, RASSF5, RBFOX1, RBIS, RBM11, RBM14, RBM17, RBM19, RBM20, RBM45, RBM47, RBMS2, RBMS3, RBP1, RBP4, RBP7, RCAN1, RCL1, RCN3, RCSD1, RDH10, REC8, REEP1, REEP3, REEP5, RELCH, RELL1, RELN, REPS1, RER1, RERG, RET, RETREG2, RETSAT, RFC3, RFK, RFLNB, RFPL1S, RFTN1, RFX4, RGCC, RGL1, RGMB, RGS10, RGS16, RGS4, RGS5, RGS7, RHBDD2, RHEB, RHOB, RHOBTB2, RHOBTB3, RHOF, RHOJ, RHPN2, RIGI, RILPL2, RIMBP2, RIMS1, RIMS2, RIOK1, RIOK3, RIOX2, RIPK2, RIPK4, RIPOR2, RMDN1 (PMID 23179753)
- RMDN3, RMND1, RMST, RNASE4, RNASEH2C, RNASEK, RNASET2, RND2, RND3, RNF114, RNF115, RNF126, RNF128, RNF13, RNF144B, RNF150, RNF157, RNF187, RNF217, RNF43, RNFT1, RNFT2, ROBO2, ROGDI, ROR1, ROR2, RORA, RP2, RPE, RPL22L1, RPL27A, RPN2, RPP25, RPP40, RPRM, RPRML, RPS15, RPS24, RPS26, RPS6KA2, RPS6KA3, RPUSD2, RPUSD3, RRAGC, RREB1, RRP15, RRP1B, RRP36, RRS1, RSPH1, RSPH4A, RSU1, RTBDN, RTCA, RTL8C, RTN2, RTN4IP1, RUBCN, RUBCNL, RUNX1T1, RUNX2, RUVBL1, RUVBL2, RXYLT1, S100A10, S100A14, S100A16, S100A2, S100A3, S100A4, S100A6, S100B, S1PR1, S1PR5, SAC3D1, SAFB2, SALL1, SAMD13, SAMD15, SAMD4A, SAMD5, SAMD8, SAMHD1, SAMM50, SAPCD2, SAR1A, SAR1B, SARS1, SAT1, SATB2, SBF2, SBSPON, SC5D, SCAMP1, SCAND1, SCAP, SCARB2, SCD5, SCFD2, SCG3, SCG5, SCGB3A2, SCIN, SCLY, SCN1A, SCN2B, SCN3A, SCN3B, SCN4B, SCNN1A, SCP2, SCRN1, SDCCAG8, SDF2L1, SDF4, SDHAF3, SDK2, SDSL, SEC11C, SEC14L1, SEC14L2, SEC22C, SEC24D, SEC61A1, SEC61A2, SEC61B, SEC63, SELENOM, SELENOP, SELENOT, SELENOW, SEM1, SEMA3A, SEMA3C, SEMA3E, SEPHS2, SEPTIN4, SEPTIN6, SEPTIN8, SERINC1, SERINC5, SERP1, SERPINB9, SERPINE1, SERTAD4, SERTM1, SESN2, SESN3, SETD7, SETD9 (PMID 23179753)
- SEZ6L2, SF3B5, SFMBT2, SFN, SFR1, SFRP4, SFXN2, SFXN3, SFXN4, SGCE, SGCG, SGK1, SGK3, SGMS2, SGPP2, SH2D3A, SH2D4A, SH2D5, SH3BGR, SH3BGRL2, SH3BP4, SH3GL3, SH3RF3, SHANK2, SHB, SHC3, SHCBP1, SHE, SHFL, SHISA9, SHKBP1, SHMT1, SHMT2, SHOX2, SHQ1, SHROOM3, SIAH2, SIAH3, SIGMAR1, SIK2, SIL1, SIN3A, SIPA1L1, SIPA1L3, SKP1, SLAIN2, SLC10A4, SLC10A7, SLC12A2, SLC12A8, SLC13A4, SLC15A4, SLC16A1, SLC16A10, SLC16A2, SLC16A3, SLC16A4, SLC16A6, SLC16A7, SLC17A7, SLC17A8, SLC18B1, SLC19A3, SLC1A3, SLC1A4, SLC22A15, SLC22A17, SLC22A4, SLC23A2, SLC25A10, SLC25A12, SLC25A13, SLC25A16, SLC25A17, SLC25A20, SLC25A23, SLC25A32, SLC25A33, SLC25A39, SLC25A4, SLC25A44, SLC25A46, SLC25A51, SLC26A11, SLC27A2, SLC27A4, SLC27A6, SLC2A1, SLC2A3, SLC2A4RG, SLC2A6, SLC30A1, SLC30A4, SLC30A6, SLC30A9, SLC33A1, SLC33A2, SLC35A3, SLC35A4, SLC35B1, SLC35B3, SLC35B4, SLC35D3, SLC35E1, SLC35E3, SLC35E4, SLC35F2, SLC35F6, SLC35G2, SLC36A1, SLC37A4, SLC38A10, SLC38A4, SLC38A6, SLC38A7, SLC39A11, SLC39A14, SLC39A3, SLC39A8, SLC3A2, SLC40A1, SLC41A2, SLC43A3, SLC44A1, SLC44A2, SLC44A3, SLC44A5, SLC45A1, SLC45A4, SLC46A1, SLC48A1, SLC49A4, SLC4A11, SLC4A2, SLC4A8, SLC52A2, SLC52A3, SLC60A2, SLC61A1, SLC66A1LP, SLC66A3, SLC67A1, SLC6A1, SLC6A8, SLC71A2, SLC7A1, SLC7A11, SLC7A2, SLC7A5, SLC7A6 (PMID 23179753)
- SLC7A7, SLC7A8, SLC8A2, SLC9A8, SLCO4C1, SLF2, SLFN11, SLFN12, SLFN13, SLFN5, SLIT1, SLIT2, SLIT3, SLITRK3, SLITRK4, SLITRK6, SLK, SLMAP, SMAGP, SMAP2, SMC6, SMDT1, SMIM12, SMIM13, SMIM8, SMOC2, SMPD1, SMPDL3A, SMUG1, SMYD2, SMYD3, SNAI2, SNAP23, SNAP25, SNAP29, SND1, SNF8, SNHG4, SNORA21, SNRPG, SNX1, SNX18, SNX19, SNX24, SOAT1, SORBS2, SORCS1, SORCS3, SORT1, SOST, SOSTDC1, SOWAHA, SOWAHC, SOX10, SP110, SP6, SPAG1, SPAG17, SPARC, SPATA13, SPATA2, SPATA22, SPATA2L, SPATA6, SPCS3, SPECC1, SPHK1, SPINK1, SPINT1, SPIRE1, SPMIP8, SPNS1, SPNS2, SPOCD1, SPOCK1, SPOCK3, SPP1, SPPL2A, SPRN, SPRTN, SPRYD7, SPSB1, SPSB2, SPSB4, SPTBN1, SPTLC2, SPTLC3, SPTSSB, SPX, SQSTM1, SRD5A3, SRFBP1, SRGAP1, SRGAP2, SRGAP3, SRI, SRM, SRPRB, SRPX, SRPX2, SRRT, SRSF6, SRSF8, SRXN1, SS18, SSBP4, SSR3, SSTR2, SSU72, ST14, ST20-AS1, ST6GALNAC2, ST6GALNAC3, ST7-AS1, ST8SIA3, ST8SIA4, STARD7, STAT6, STC2, STEAP1B, STIM2, STK4, STK40, STMN2, STMN3, STMP1, STOM, STOML1, STOML3, STON2, STRA6, STS, STUB1, STUM, STX16, STX18, STX3, STXBP4, STXBP5L, STXBP6, STYK1, SUB1, SUCLG1, SUGCT, SUGP2, SULF1, SULF2, SULT1A1, SULT1A2, SULT1C2 (PMID 23179753)
- SUMF1, SUMF2, SURF4, SUSD3, SUSD5, SV2A, SV2C, SVIP, SWAP70, SYBU, SYK, SYNE1, SYNE3, SYNGR1, SYNGR2, SYNJ1, SYNJ2, SYNM, SYNPO, SYNPO2, SYNPR, SYPL2, SYS1, SYT1, SYT11, SYT13, SYT14, SYT17, SYT2, SYT4, SYT9, TAC3, TACC1, TACSTD2, TADA2B, TAF11, TAF4B, TAFA2, TAFA4, TAGLN, TAGLN2, TALDO1, TANC1, TANK, TAP1, TAP2, TARS1, TAS2R14, TASP1, TBC1D1, TBC1D19, TBC1D2, TBC1D20, TBC1D4, TBC1D8, TBC1D8B, TBCCD1, TBCD, TBCE, TBXA2R, TC2N, TCEA2, TCEA3, TCEAL2, TCEAL3, TCEAL7, TCERG1L, TCF19, TCOF1, TCP11L1, TCTA, TCTN3, TDH, TDRD5, TDRP, TEAD4, TECR, TENM1, TENM4, TENT5C, TES, TESC, TEX2, TEX261, TEX264, TEX9, TFAP2A, TFAP2B, TFAP2C, TFEB, TFPI2, TFR2, TGFA, TGFB2, TGM2, TGOLN2, THBS1, THBS2, THEM4, THPO, THRB, THSD7B, TIAL1, TIAM1, TIFA, TIGAR, TIGD7, TIMM10, TIMM10B, TIMM13, TIMM17A, TIMM22, TIMM23, TIMM8A, TIMMDC1, TIMP2, TIMP3, TINAGL1, TINCR, TIPIN, TJP2, TJP3, TLCD2, TLE1, TLL2, TLN2, TLX2, TM2D1, TM2D2, TM7SF2, TM7SF3, TM9SF2, TMBIM4, TMBIM6, TMCO1, TMED10, TMED4, TMED5, TMED8, TMEM100, TMEM106C, TMEM108, TMEM125, TMEM127, TMEM132B, TMEM132C, TMEM132E, TMEM138, TMEM139, TMEM144 (PMID 23179753)
- TMEM147, TMEM14A, TMEM150C, TMEM154, TMEM158, TMEM160, TMEM163, TMEM165, TMEM170B, TMEM179B, TMEM184B, FAABTP, TMEM200A, TMEM201, TMEM205, TMEM243, TMEM248, TMEM260, CDC50A, CDC50B, TMEM38B, TMEM50A, TMEM52B, TMEM53, TMEM54, TMEM63C, TMEM64, TMEM65, TMEM69, TMEM70, TMEM92, TMEM9B, TMOD1, TMOD2, TMPRSS2, TMT1A, TMX2, TMX4, TNFAIP1, TNFAIP3, TIPE1, TNFRSF10C, TNFRSF12A, TNFRSF19, TNFRSF21, TNFSF11, TNFSF15, TNFSF8, TNFSF9, TNNC1, TNS1, TOB1, TOM1L2, TOMM40, TOMM40L, TOMM5, TOR1AIP1, TOX, TOX2, TPBG, TPCN2, TPD52L1, TPD52L2, TPGS2, TPI1, TPM1, TPM3, TPMT, TPPP, TPRG1L, TPST2, TPTE2P6, TRABD2A, TRADD, TRAF3IP2, TRAK1, TRAM1L1, TRAM2, TRAPPC1, TRAPPC10, TRAPPC2, TRAPPC2L, TRAPPC5, TRAPPC9, TRDMT1, TRHDE, TRIB3, TRIL, TRIM14, TRIM24, TRIM25, TRIM26, TRIM35, TRIM38, TRIM45, TRIM55, TRIM6, TRIM62, TRIM9, TRMT1L, TRMT6, TRMT9B, TRNT1, TRPA1, TRPM3, TRPS1, TSEN15, TSEN34, TSFM, TSHZ1, TSHZ3, TSLP, TSN, TSPAN13, TSPAN2, TSPAN31, TSPAN7, TSPAN9, TSPO, TSPYL5, TSR1, TSTD1, TTC13, TTC29, TTC3, TTF2, TTL, TTLL1, TTLL11, TTLL12, TTLL7, TTPAL, TTYH1, TTYH2, TUB, TUBA4A, TUBB2A, TUBB2B, TUBB3, TUBB6, TUBG1, TUBGCP4, TUFM, TUSC2, TUSC3, TWIST1, TXNDC17, TXNL4A, TXNL4B, TXNRD1 (PMID 23179753)
- TYRP1, UAP1L1, UBA5, UBAP2, UBAP2L, UBE2B, UBE2D2, UBE2E2, UBE2G2, UBE2I, UBE2J1, UBE2N, UBE2Q1, UBE2QL1, UBE3C, UBE3D, UBIAD1, UBL3, UBP1, UBQLN1, UBR7, UCHL1, UCHL3, UCHL5, UFD1, UGGT1, UGT2B28, UGT3A1, UHRF1, UNC5A, UNC5B, UNC5D, UNC80, UQCC5, UQCR10, UQCR11, UQCRB, UQCRQ, URM1, UROS, USB1, USP2, USP28, USP30, USP31, USP43, USP48, USP6NL, UST, UTP14A, UTP20, UTRN, UXS1, VAMP5, VAMP8, VARS1, VASH2, VASP, VAV2, VAV3, VCAN, VCF2, VDAC3, VDR, VGLL1, VGLL3, VIT, VKORC1, VLDLR, VMA12, VPS26A, VPS28, VPS29, VPS41, VPS53, VRK3, VSIR, VSTM2L, VTCN1, VWA8, WARS1, WASF1, WASHC3, WBP1L, WDPCP, WDR1, WDR17, WDR35, WDR4, WDR46, WDR47, WDR5, WDR72, WDR73, WDR77, WFDC2, WFS1, WHAMM, WIF1, WLS, WNT10A, WNT2, WNT2B, WNT4, WNT5A, WNT6, WRNIP1, WSCD2, WWC1, WWC2, WWC3, WWOX, WWTR1, XCL1, XKR4, XPNPEP3, XPO6, XPR1, XYLT1, YAP1, YARS1, YIF1A, YIF1B, YIPF5, YKT6, YTHDF1, YWHAB, ZBTB38, ZBTB43, TSLIG1, ZC3HAV1, ZCCHC12, ZDBF2, ZDHHC14, ZDHHC15, ZDHHC16, ZDHHC22, ZDHHC3, ZDHHC5, ZDHHC6, ZFHX3, ZNF112, ZFP3, ZFP41, ZFP42, ZFP64, ZFPM2, ZHX1, ZHX2, ZHX3 (PMID 23179753)
- ZIC1, ZIC3, ZIC4, ZMAT4, ZMIZ2, ZMPSTE24, ZMYM6, ZNF165, ZNF174, ZNF200, ZNF233, ZNF235, ZNF280A, ZNF326, ZNF347, ZNF37BP, ZNF396, ZNF503, ZNF503-AS2, ZNF512B, ZNF532, ZNF540, ZNF544, ZNF547, ZNF552, ZNF557, ZNF57, ZNF587B, ZNF593, ZNF594, ZNF599, ZNF600, ZNF622, ZNF697, ZNF70, ZNF702P, ZNF706, ZNF747, ZNF750, ZNF75A, ZNF765, ZNF789, ZNF804A, ZNF850, ZNHIT1, ZNRD2, ZNRF2, ZNRF3, ZSWIM8, ZW10, ZYG11A, ZZEF1 (PMID 23179753)
- AAMP, AASS, ABHD10, ABHD13, ABI2, ACBD6, ACO2, ACYP1, ADA2, ADAM17, ADIPOR1, ADNP2, ADORA2A, AEN, AFG2A, AFTPH, AGL, AGO3, AGPAT4, GPAT3, AGTPBP1, AHCTF1, AIRIM, AKR1D1, AKTIP, ALAS1, ALG2, ALKBH3, AMT, ANKRD27, ANKRD33, ANO10, AP1AR, APBB3, APOO, APTR, APTX, ARHGAP32, ARHGAP42, ARHGEF10, ARID5A, ARMC1, ARMC8, ARMCX1, ARMCX2, ARMH4, ARPC1A, ARRB2, ASB3, ASNSD1, ASPA, INTS13, ATF6, ATG16L1, ATG4B, ATG4C, ATXN1L, AZGP1, AZI2, AZIN2, B3GAT3, B4GALT6, BARD1, BBOX1, BBS12, BBS2, BCAS2, BEX4, BIN3, BLMH, BMERB1, BORCS5, BPGM, BTBD3, BTG1, BUD31, C12orf60, C15orf61, HDIP1, C1orf52, C21orf91, C2CD2L, C2orf69, C4orf46, C5orf22, C9orf72, CACNB3, CALY, CAMLG, CAMSAP1, CAND2, CAPN7, CCDC112, CCDC59, CCDC88A, CCDC91, CCK, CCNB1, CCNB1IP1, CCNC, CCND2, CCND3, CCNH, CCP110, CD82, CDC34, CDC7, CDK20, CDK5RAP1, XTBD1, CDR2L, CDYL, CEBPZOS, CENPK, CENPM, CENPS, CENPX, CEP120, CEP162, CEP20, CEP290, CEP41, CEP57, CEP72, CERS6, CETN3, CFAP36, CFAP418, CFAP68, CGRRF1, CHAC1, CHD1, CHMP5, CHORDC1, CHP1, CIDEC, CKMT2-AS1, CKS2, CLCN3, CLIP4, CMC1, CMSS1, CNEP1R1, CNST, COA5, COASY, COG2, COG5, COMMD2, COQ10A (PMID 29154799)
- CORO6, COX11, CPEB4, CPSF4, CRACR2B, CRBN, CREB3L3, CRNDE, CRYZL1, CSNK2A1, CSNK2A2, CSTA, CTNNAL1, CTNNBL1, CUTC, CWC27, CYP2B6, CYP2B7P, CYP4F11, DCAF13, DCAF16, DCP2, DDX10, DENND4C, DHDH, DHRS13, DHRS9, DHX40, DMAC1, DNAAF2, DNAJA3, DNAJA4, DNAJB1, DNAJB2, DNAJB9, DNAJC25, DONSON, DPH5, DPM2, DRC10, DSE, DUS4L, DUSP9, DYDC2, DYNC2LI1, DYRK3, DZIP1, DZIP3, E2F5, EAF1, EEF1AKMT2, EGFL7, EIF1AX, EIF1B, EIF4G3, ELP5, EMC4, ENO2, EPB41L2, EPB41L4A-AS1, EPS15, ERCC8, ERI1, ERRFI1, EXOC8, EXOSC1, EXOSC8, EXOSC9, EXTL2, EZH2, FAF2, FAM131A, FAM13A, FAM161A, FAM174A, FAM177A1, ZBED8L, FAM220A, FAM24B, FANCE, FANK1, FBXO16, FBXO30, FBXO33, FBXO36, FBXO42, FBXO46, FCHO1, FEM1C, FGF21, FGFR1, FGFR1OP2, FIBIN, FIGNL1, FLVCR1, FLVCR1-DT, FOXK2, FSD1, FUT1, G2E3, GABARAPL2, GALNT6, GAREM1, GAS2L3, GCNT3, GDA, GDAP2, GDF11, GEMIN2, GFM2, GID4, GINS1, GLS2, GNA13, GNAZ, GNPTG, GPER1, GPN3, GPRASP3, GPT2, GSTO2, GTF2E2, GTF2IRD1, GXYLT1, GZF1, H1-10, H2AZ1, HAUS6, HCG18, HDAC3, HERC3, HIVEP2, HKDC1, HMGB2, HOMER1, HPF1, HPS5, HSDL1, HSF2, HSPA13, HSPA1B, HSPA6, HSPBAP1, HTATSF1, HYCC2, IARS1, IDH1-AS1, IFT122, IFT43, IFT46 (PMID 29154799)
- IFT81, IFTAP, IL17RB, IL17RD, IL18R1, IL1B, IL7, ILF3-DT, ING2, INSIG2, INTU, IPO11, IQCB1, IRF8, JAGN1, JAK2, JMY, JOSD1, JUND, KANSL3, KATNA1, KCNK15, KCTD17, KCTD6, SLC60A2, KIF2A, KISS1, KIZ, KLF11, KLHDC10, KLHDC8B, KLHL15, KNSTRN, KRABD1, KRABD5, KRT20, L2HGDH, LAMB1, LANCL1, LCMT1, LCN2, LDHB, LDOC1, LIAS, LIN52, LIN7B, LIN7C, LINC01018, LINC01093, LINC01278, LINC01554, LINC02381, LINC03011, LIPC, LONRF1, LRIF1, LRRC49, LRRC8B, LRWD1, LTA4H, LYAR, LYSET, LZTFL1, MAFF, MAGEE1, MAGEH1, MAGOH, MBD4, MBOAT2, MCF2L-AS1, MCM3AP-AS1, MED30, MEG3, MEIOB, MELK, METTL15, METTL6, MFSD8, MINPP1, MIR1246, MIR127, MIR1275, MIR129-2, MIR135A1, MIR1471, MIR149, MIR154, MIR183, MIR1973, MIR3127, MIR324, MIR345, MIR34C, MIR3682, MIR370, MIR381, MIR382, MIR3945, MIR409, MIR432, MIR508, MIR513C, MIR575, MIR622, MIR654, MIR921, MIS18A, MIX23, MLYCD, MNAT1, MOK, MOSPD2, MPDZ, MPLKIP, MRPL46, MRPS30, MRPS31, MRPS6, MSANTD4, MSH2, MSH6, MT3, MTFP1, MTX2, MTX3, MYEF2, NAA16, NAA25, NAF1, NAP1L2, NARF, NBEA, NCCRP1, NDUFA5, NDUFA8, NECAP1, NEK1, NEK4, NELFE, NFU1, NFXL1, NIFK-AS1, NIT1, NKAP, NKIRAS1, NMB, NOM1, NPM3, NPR2, NPY6RP (PMID 29154799)

Compound: Valproic Acid (MeSH D014635)
